Urea degradation in Staphylococcus xylosus

Class: Nitrogen metabolism

Sub-pathway: CO(2) and NH(3) from urea (urease route)
Step 1 of 1: Urease subunit gamma, gene ureA, UniProt P42875, EC 3.5.1.5
  urea + 2 H2O + H(+) = hydrogencarbonate + 2 NH4(+) [RHEA:20557]
  Location: Cytoplasm
  Evidence for the pathway: by sequence model
Step 1 of 1: Urease subunit beta, gene ureB, UniProt P42874, EC 3.5.1.5
  urea + 2 H2O + H(+) = hydrogencarbonate + 2 NH4(+) [RHEA:20557]
  Location: Cytoplasm
  Evidence for the pathway: by sequence model
Step 1 of 1: Urease subunit alpha, gene ureC, UniProt P42873, EC 3.5.1.5
  urea + 2 H2O + H(+) = hydrogencarbonate + 2 NH4(+) [RHEA:20557]
  Cofactors: Ni cation
  Location: Cytoplasm
  Evidence for the pathway: by sequence model
